Relations of Homo sapiens VWC2 in Comparative Toxicogenomics Database, through Pathway Commons
Gene-to-gene relations here were derived automatically, often by joining two papers through a shared chemical. They need not mean that one gene acts on the other.

VWC2 is affected by (+)-catechin [PMID 24763279]; 4,4'-sulfonyldiphenol [PMID 31601247]; CGP 52608 [PMID 28238834]; Resveratrol [PMID 23557933]; S-(1,2-dichlorovinyl)-L-cysteine [PMID 35811015]; benzo[a]pyrene [PMID 22228805, 22316170, 27901495]; bisphenol A [PMID 31601247]; diazinon [PMID 22964155]; doxorubicin [PMID 29803840]; fulvestrant [PMID 31601247]; lipopolysaccharide [PMID 35811015]; valproic acid [PMID 29154799].
VWC2 is in a complex with RORA.